Organism: Escherichia coli K-12 MG1655
Location: Cell inner membrane; Multi-pass membrane protein
General function: Involved in transporter activity
Specific function: Part of the binding-protein-dependent transport system for ferric enterobactin. Probably responsible for the translocation of the substrate across the membrane

Pathways:
Biosynthesis of siderophore group nonribosomal peptides (PW000760); inner membrane transport (PW000786); ABC transporters (ec02010); Biosynthesis of siderophore group nonribosomal peptides (ec01053)

Metabolites:
Adenosine triphosphate; ADP; ferric 2,3-dihydroxybenzoylserine; Ferric enterobactin; Hydrogen ion; Phosphate; Water

Gene Ontology:
Component: cell part; membrane
Function: transporter activity
Process: establishment of localization; transport

References:
PMID 9278503, PMID 1787794, PMID 15919996, PMID 16738553, PMID 1838574

Protein: Ferric enterobactin transport system permease protein fepD (fepD, b0590, UniProt P23876)